Disease: Muggenthaler-Chowdhury-Chioza syndrome
KEGG disease H02851
Category: Congenital malformation

Muggenthaler-Chowdhury-Chioza syndrome (MCCS) is a novel syndrome characterized by orofacial clefting, facial dysmorphism, congenital heart disease, and ocular abnormalities. It has been reported that mutations in HYAL2 cause this syndrome. HYAL2, encoding hyaluronidase 2, degrades extracellular hyaluronan, a critical component of the developing heart and palatal shelf matrix.

Genes:
- HYAL2 (hyaluronidase 2)

Classification:
- Human diseases in ICD-11 classification > 20 Developmental anomalies > Multiple developmental anomalies or syndromes > LD2F  Syndromes with multiple structural anomalies, without predominant body system involvement

Cross-references:
- ICD-11: LD2F.Y
- OMIM: 621063

References:
- Fasham J et al. Elucidating the clinical spectrum and molecular basis of HYAL2 deficiency. Genet Med 24:631-644 (2022) doi:10.1016/j.gim.2021.10.014
- Muggenthaler MM et al. Mutations in HYAL2, Encoding Hyaluronidase 2, Cause a Syndrome of Orofacial Clefting and Cor Triatriatum Sinister in Humans and Mice. PLoS Genet 13:e1006470 (2017) doi:10.1371/journal.pgen.1006470
